MNXR142873: Kinetensin exchange

Reaction: kinetensin [side 1] = kinetensin [side 2]
Mass and charge balanced. Transport between compartments.
Compounds:
- kinetensin (MNXM1105076; chebi:147364), C56H87N17O11, charge 2, SMILES CC[C@H](C)[C@H]([NH3+])C(=O)N[C@@H](C)C(=O)N[C@@H](CCCNC(N)=[NH2+])C(=O)N[C@@H](CCCNC(N)=[NH2+])C(=O)N[C@@H](CC1=CN=CN1)C(=O)N1CCC[C@H]1C(=O)N[C@@H](CC1=CC=C(O)C=C1)C(=O)N[C@@H](CC1=CC=CC=C1)C(=O)N[C@@H](CC(C)C)C(=O)[O-]

The same reaction in each source database:
- BiGG EX_CE5786_e (Kinetensin exchange): Kinetensin; Ile-Ala-Arg-Arg-His-Pro-Tyr-Phe-Leu [model boundary] = Kinetensin; Ile-Ala-Arg-Arg-His-Pro-Tyr-Phe-Leu [extracellular]
